MNXR144301: protein-N(pi)-phosphohistidine--D-galactose phosphotransferase

Reaction: alpha-D-galactose + Protein N-phosphohistidine = aldehydo-D-galactose 6-phosphate + 2 H(+) + Protein histidine
Mass and charge balanced.
Compounds:
- alpha-D-galactose (MNXM1364486; chebi:28061), C6H12O6, charge 0, SMILES OC[C@H]1O[C@H](O)[C@H](O)[C@@H](O)[C@H]1O
- Protein N-phosphohistidine (MNXM730390; sabiorkM:1370), C7H9N4O5P*2, charge 0, SMILES [*]NC(=O)C(CC1=CN=CN1P(=O)(O)O)NC([*])=O
- aldehydo-D-galactose 6-phosphate (MNXM1368258; chebi:58255), C6H11O9P, charge -2, SMILES O=C[C@H](O)[C@@H](O)[C@@H](O)[C@H](O)COP(=O)([O-])[O-]
- H(+) (MNXM1; mnx:PROTON), H, charge 1, SMILES [H+]
- Protein histidine (MNXM3704; keggC:C00615), C7H8N4O2*2, charge 0, SMILES [*]NC(=O)[C@H](CC1=CNC=N1)NC([*])=O
EC numbers: 2.7.1.204 (protein-N(pi)-phosphohistidine--D-galactose phosphotransferase)

The same reaction in each source database:
- SABIO-RK 10092: Protein N-phosphohistidine + Galactose = Protein histidine + Galactose 6-phosphate
